An Integrative Genomics Approach for Associating Genetic Susceptibility with the Tumor Immune Microenvironment in Triple Negative Breast Cancer
An Integrative Genomics Approach for Associating Genetic Susceptibility with the Tumor Immune Microenvironment in Triple Negative Breast Cancer. Jacob Elnaggar, et al. Biomed J Sci Tech Res. ;15(1):11074-11085. PMC11013954, F7

Role of BRCA1 in DNA damage response signaling pathway dysregulated in patients diagnosed with BLKIS. The gene symbols in red font represent genes containing SNPs associated with an increased risk of developing cancer. Genes without genetic variants are shown in black font. The solid lines with arrows indicate the direction of regulation. The double rings indicate regulatory complexes.

Possible Homo sapiens genes, matched automatically to the figure's text: BRCA1, BARD1
